tgf beta serine threonine kinase
Organism: Homo sapiens
Source: HPMR, functional category of intercellular communication
Parent category: receptor

Members (12):
1. ACVR1B, ACVR1C, ACVR2A, ACVR2B, ACVRL1, AMHR2, BAMBI, BMPR1A, BMPR1B, BMPR2, TGFBR1, TGFBR2